MNXR116715: reaction in the MetaNetX namespace

Reaction: an L-cysteinyl-[PchF non-ribosomal peptide synthase] + hydroxyphenyl-thiazolinyl-[PchE non-ribosomal peptide synthase] = hydroxyphenyl-4,2-bis-thiazolinyl-[PchF non-ribosomal peptide synthase] + a [PchE non-ribosomal peptide synthase] + H(+) + H2O
Mass and charge balanced.
Compounds:
- an L-cysteinyl-[PchF non-ribosomal peptide synthase] (MNXM1089773; metacycM:L-cysteinyl-PchF), C17H31N4O9PS2*2, charge 0, SMILES [*]N[C@@H](COP(=O)([O-])OCC(C)(C)[C@@H](O)C(=O)NCCC(=O)NCCSC(=O)[C@@H]([NH3+])CS)C([*])=O
- hydroxyphenyl-thiazolinyl-[PchE non-ribosomal peptide synthase] (MNXM11165; metacycM:hydroxyphenyl-thiazolinyl-PchE), C24H32N4O10PS2*2, charge -1, SMILES [*]N[C@@H](COP(=O)([O-])OCC(C)(C)[C@@H](O)C(=O)NCCC(=O)NCCSC(=O)C1CSC(C2=CC=CC=C2O)=N1)C([*])=O
- hydroxyphenyl-4,2-bis-thiazolinyl-[PchF non-ribosomal peptide synthase] (MNXM11166; metacycM:Hydroxyphenyl-bis-thiazolinyl-PchF), C27H35N5O10PS3*2, charge -1, SMILES [*]N[C@@H](COP(=O)([O-])OCC(C)(C)[C@@H](O)C(=O)NCCC(=O)NCCSC(=O)[C@@H]1CSC([C@H]2CSC(C3=CC=CC=C3O)=N2)=N1)C([*])=O
- a [PchE non-ribosomal peptide synthase] (MNXM12589; metacycM:PchE), C14H25N3O8PS*2, charge -1, SMILES [*]N[C@@H](COP(=O)([O-])OCC(C)(C)[C@@H](O)C(=O)NCCC(=O)NCCS)C([*])=O
- H(+) (MNXM1; mnx:PROTON), H, charge 1, SMILES [H+]
- H2O (WATER; mnx:WATER), H2O, charge 0, SMILES [H]O[H]

The same reaction in each source database:
- MetaCyc RXN-11120: an L-cysteinyl-[PchF non-ribosomal peptide synthase] + hydroxyphenyl-thiazolinyl-[PchE non-ribosomal peptide synthase] => hydroxyphenyl-4,2-bis-thiazolinyl-[PchF non-ribosomal peptide synthase] + H2O + a [PchE non-ribosomal peptide synthase] + H+
